Pathway figure: FSS regulating osteoclasts bone resorption function via ERK5 signaling pathway (green arrows are positively adjusted; red arrows are negatively adjusted; red lines are decreased due to inhibition of upstream proteins)
Paper: Fluid Shear Stress Suppresses Osteoclast Differentiation in RAW264.7 Cells through Extracellular Signal-Regulated Kinase 5 (ERK5) Signaling Pathway. Chongwen Ma, et al. Med Sci Monit. 2020;26:e918370-1-e918370-9. PMC6977602, F5
Automatic matches of the figure's words to Homo sapiens gene names (unchecked): MMP9, CTSK, NFATC1, 100187907

Caption: Schematic diagram of FSS regulating osteoclasts bone resorption function via ERK5 signaling pathway (green arrows are positively adjusted; red arrows are negatively adjusted; red lines are decreased due to inhibition of upstream proteins). FSS – fluid shear stress; ERK5 – extracellular signal-regulated kinase 5.
